# Serine/threonine-protein kinase HSL1 (HSL1, UniProt P34244)

Organism: Saccharomyces cerevisiae S288C
EC: 2.7.11.1

## Regulation
Serine/threonine-protein kinase HSL1 inhibits (-) Mitosis inhibitor protein kinase SWE1

## Function
Nim1p-related protein kinase; septin-binding kinase that localizes to the bud neck septin ring and regulates the morphogenesis checkpoint; phosphorylates Hsl7p and cooperates with Elm1p to recruit Hsl7p to the mother-bud neck, as a prerequisite for the subsequent recruitment, phosphorylation, and degradation of Swe1p; autophosphorylation enhances interactions with Hsl7p. - Yeast Genome